Insights into the post-translational modification and its emerging role in shaping the tumor microenvironment
Insights into the post-translational modification and its emerging role in shaping the tumor microenvironment. Wen Li, et al. Signal Transduct Target Ther. 2021;6:422. PMC8685280, F5

Overview of the hexosamine biosynthetic pathway (HBP) and the regulation of O-GlcNAcylation in TME. Left: O-GlcNAcylation orchestrates immunity. O-GlcNAcylation is increased after neutrophils are activated through the MAPK pathway. In macrophages, O-GlcNAcylation shows both activation and inhibition functions of NF-κB. Upon RNA virus infection, MAVS is modified by OGT to enhance downstream IFN production via IRF3 signaling. O-GlcNAcylation reduces the cytotoxic activity and inhibits NK differentiation by increasing the stability of EZH2. O-GlcNAcylation increases the expression of RORγt and FOXP3 in Th17 and Treg cells. NFAT and NFκB are activated by O-GlcNAcylation in activated B cells and O-GlcNAcylation of LSP1 contributes to B-cell apoptosis. After TCR rearrangement, O-GlcNAcylation promotes positive T-cell development. Middle: nutrient flux modulates protein O-GlcNAcylation. OGT catalyzes the addition of GlcNAc from UDP-GlcNAc to serine and threonine residues, while OGA catalyzes their removal. Right: the function of O-GlcNAcylation in proteasome-associated degradation, cytoskeleton remodeling, and transcriptional regulation

Possible Homo sapiens genes, matched automatically to the figure's text: TH, CD4, LEP, FOXP3, AN, SET
